Folic Acid (part 42 of 43)
Mus musculus, Comparative Toxicogenomics Database, MeSH D005492

- [1,2-Dimethylhydrazine co-treated with Folic Acid] results in decreased expression of ZC3H15 mRNA (PMID 22206623)
- Folic Acid inhibits the reaction [1,2-Dimethylhydrazine results in increased expression of ZC3H7B mRNA] (PMID 22206623)
- [Methionine deficiency co-treated with Choline deficiency co-treated with Folic Acid deficiency] results in increased methylation of ZC3H8 gene (PMID 20938992)
- [1,2-Dimethylhydrazine co-treated with Folic Acid] results in decreased expression of ZCCHC10 mRNA (PMID 22206623)
- [Methionine deficiency co-treated with Choline deficiency co-treated with Folic Acid deficiency] results in decreased methylation of ZCCHC13 gene (PMID 20938992)
- [Methionine deficiency co-treated with Choline deficiency co-treated with Folic Acid deficiency] results in decreased expression of ZCCHC14 mRNA (PMID 20938992)
- Folic Acid inhibits the reaction [1,2-Dimethylhydrazine results in increased expression of ZCCHC18 mRNA] (PMID 22206623)
- [1,2-Dimethylhydrazine co-treated with Folic Acid] results in decreased expression of ZCCHC3 mRNA (PMID 22206623)
- [Methionine deficiency co-treated with Choline deficiency co-treated with Folic Acid deficiency] results in increased methylation of ZCCHC3 gene (PMID 20938992)
- Folic Acid inhibits the reaction [1,2-Dimethylhydrazine results in decreased expression of ZCCHC7 mRNA] (PMID 22206623)
- [1,2-Dimethylhydrazine co-treated with Folic Acid] results in decreased expression of ZCCHC9 mRNA (PMID 22206623)
- [1,2-Dimethylhydrazine co-treated with Folic Acid] results in decreased expression of ZDHHC13 mRNA (PMID 22206623)
- [1,2-Dimethylhydrazine co-treated with Folic Acid] results in decreased expression of ZDHHC16 mRNA (PMID 22206623)
- Folic Acid inhibits the reaction [1,2-Dimethylhydrazine results in increased expression of ZDHHC2 mRNA] (PMID 22206623)
- [Methionine deficiency co-treated with Choline deficiency co-treated with Folic Acid deficiency] results in decreased methylation of ZDHHC21 gene (PMID 20938992)
- [1,2-Dimethylhydrazine co-treated with Folic Acid] results in decreased expression of ZDHHC5 mRNA (PMID 22206623)
- [Methionine deficiency co-treated with Choline deficiency co-treated with Folic Acid deficiency] results in decreased methylation of ZDHHC5 gene (PMID 20938992)
- [1,2-Dimethylhydrazine co-treated with Folic Acid] results in decreased expression of ZDHHC6 mRNA (PMID 22206623)
- [1,2-Dimethylhydrazine co-treated with Folic Acid] results in decreased expression of ZDHHC9 mRNA (PMID 22206623)
- [1,2-Dimethylhydrazine co-treated with Folic Acid] results in increased expression of ZEB1 mRNA (PMID 22206623)
- [Methionine deficiency co-treated with Choline deficiency co-treated with Folic Acid deficiency] results in decreased expression of ZEB1 protein (PMID 20548288)
- [Methionine deficiency co-treated with Choline deficiency co-treated with Folic Acid deficiency] results in decreased methylation of ZEB1 gene (PMID 20938992)
- [Methionine deficiency co-treated with Choline deficiency co-treated with Folic Acid deficiency] results in increased expression of ZEB2 mRNA (PMID 20938992)
- [1,2-Dimethylhydrazine co-treated with Folic Acid] results in decreased expression of ZFAND1 mRNA (PMID 22206623)
- [Methionine deficiency co-treated with Choline deficiency co-treated with Folic Acid deficiency] results in decreased methylation of and results in increased expression of ZFAND2A (PMID 20938992)
- [Methionine deficiency co-treated with Choline deficiency co-treated with Folic Acid deficiency] results in decreased methylation of ZFAND2A gene (PMID 20938992)
- [Methionine deficiency co-treated with Choline deficiency co-treated with Folic Acid deficiency] results in increased expression of ZFAND2A mRNA (PMID 20938992)
- [1,2-Dimethylhydrazine co-treated with Folic Acid] results in decreased expression of ZFAND2B mRNA (PMID 22206623)
- [1,2-Dimethylhydrazine co-treated with Folic Acid] results in decreased expression of ZFAND5 mRNA (PMID 22206623)
- [1,2-Dimethylhydrazine co-treated with Folic Acid] results in decreased expression of ZFAND6 mRNA (PMID 22206623)
- [1,2-Dimethylhydrazine co-treated with Folic Acid] results in decreased expression of ZFAS1 mRNA (PMID 22206623)
- [Methionine deficiency co-treated with Choline deficiency co-treated with Folic Acid deficiency] results in increased methylation of ZFP1 gene (PMID 20938992)
- [Methionine deficiency co-treated with Choline deficiency co-treated with Folic Acid deficiency] results in decreased methylation of ZFP11 gene (PMID 20938992)
- [1,2-Dimethylhydrazine co-treated with Folic Acid] results in decreased expression of ZFP110 mRNA (PMID 22206623)
- [Methionine deficiency co-treated with Choline deficiency co-treated with Folic Acid deficiency] results in decreased expression of ZFP125 mRNA (PMID 20938992)
- [Methionine deficiency co-treated with Choline deficiency co-treated with Folic Acid deficiency] results in increased expression of ZFP13 mRNA (PMID 20938992)
- Folic Acid inhibits the reaction [1,2-Dimethylhydrazine results in decreased expression of ZFP131 mRNA] (PMID 22206623)
- [Methionine deficiency co-treated with Choline deficiency co-treated with Folic Acid deficiency] results in increased methylation of ZFP14 gene (PMID 20938992)
- [1,2-Dimethylhydrazine co-treated with Folic Acid] results in decreased expression of ZFP148 mRNA (PMID 22206623)
- [1,2-Dimethylhydrazine co-treated with Folic Acid] results in decreased expression of ZFP207 mRNA (PMID 22206623)
- [1,2-Dimethylhydrazine co-treated with Folic Acid] results in decreased expression of ZFP212 mRNA (PMID 22206623)
- [Methionine deficiency co-treated with Choline deficiency co-treated with Folic Acid deficiency] results in decreased methylation of ZFP213 gene (PMID 20938992)
- [Methionine deficiency co-treated with Choline deficiency co-treated with Folic Acid deficiency] results in decreased methylation of ZFP248 gene (PMID 20938992)
- [1,2-Dimethylhydrazine co-treated with Folic Acid] results in decreased expression of ZFP275 mRNA (PMID 22206623)
- [1,2-Dimethylhydrazine co-treated with Folic Acid] results in decreased expression of ZFP276 mRNA (PMID 22206623)
- [1,2-Dimethylhydrazine co-treated with Folic Acid] results in decreased expression of ZFP277 mRNA (PMID 22206623)
- [1,2-Dimethylhydrazine co-treated with Folic Acid] results in decreased expression of ZFP280B mRNA (PMID 22206623)
- [Methionine deficiency co-treated with Choline deficiency co-treated with Folic Acid deficiency] results in decreased expression of ZFP280B mRNA (PMID 20938992)
- [Methionine deficiency co-treated with Choline deficiency co-treated with Folic Acid deficiency] results in increased expression of ZFP286 mRNA (PMID 20938992)
- Folic Acid inhibits the reaction [1,2-Dimethylhydrazine results in decreased expression of ZFP30 mRNA] (PMID 22206623)
- [Methionine deficiency co-treated with Choline deficiency co-treated with Folic Acid deficiency] results in decreased expression of ZFP30 mRNA (PMID 20938992)
- [Methionine deficiency co-treated with Choline deficiency co-treated with Folic Acid deficiency] results in decreased methylation of ZFP316 gene (PMID 20938992)
- [1,2-Dimethylhydrazine co-treated with Folic Acid] results in decreased expression of ZFP322A mRNA (PMID 22206623)
- [Methionine deficiency co-treated with Choline deficiency co-treated with Folic Acid deficiency] results in increased expression of ZFP324 mRNA (PMID 20938992)
- [1,2-Dimethylhydrazine co-treated with Folic Acid] results in decreased expression of ZFP326 mRNA (PMID 22206623)
- [Methionine deficiency co-treated with Choline deficiency co-treated with Folic Acid deficiency] results in decreased methylation of ZFP329 gene (PMID 20938992)
- [1,2-Dimethylhydrazine co-treated with Folic Acid] results in decreased expression of ZFP330 mRNA (PMID 22206623)
- [Methionine deficiency co-treated with Choline deficiency co-treated with Folic Acid deficiency] results in decreased methylation of ZFP335 gene (PMID 20938992)
- [Methionine deficiency co-treated with Choline deficiency co-treated with Folic Acid deficiency] results in decreased methylation of ZFP346 gene (PMID 20938992)
- Folic Acid inhibits the reaction [1,2-Dimethylhydrazine results in increased expression of ZFP35 mRNA] (PMID 22206623)
- [Methionine deficiency co-treated with Choline deficiency co-treated with Folic Acid deficiency] results in decreased methylation of ZFP354C gene (PMID 20938992)
- [1,2-Dimethylhydrazine co-treated with Folic Acid] results in increased expression of ZFP367 mRNA (PMID 22206623)
- [Methionine deficiency co-treated with Choline deficiency co-treated with Folic Acid deficiency] results in decreased methylation of ZFP367 gene (PMID 20938992)
- [Methionine deficiency co-treated with Choline deficiency co-treated with Folic Acid deficiency] results in increased methylation of and results in decreased expression of ZFP367 (PMID 20938992)
- [1,2-Dimethylhydrazine co-treated with Folic Acid] results in decreased expression of ZFP36L1 mRNA (PMID 22206623)
- [Methionine deficiency co-treated with Choline deficiency co-treated with Folic Acid deficiency] results in increased methylation of ZFP36L1 gene (PMID 20938992)
- [Methionine deficiency co-treated with Choline deficiency co-treated with Folic Acid deficiency] results in decreased methylation of ZFP36L2 gene (PMID 20938992)
- Folic Acid inhibits the reaction [1,2-Dimethylhydrazine results in decreased expression of ZFP385A mRNA] (PMID 22206623)
- [Methionine deficiency co-treated with Choline deficiency co-treated with Folic Acid deficiency] results in decreased expression of ZFP385B mRNA (PMID 20938992)
- [Methionine deficiency co-treated with Choline deficiency co-treated with Folic Acid deficiency] results in increased expression of ZFP40 mRNA (PMID 20938992)
- [1,2-Dimethylhydrazine co-treated with Folic Acid] results in decreased expression of ZFP407 mRNA (PMID 22206623)
- [1,2-Dimethylhydrazine co-treated with Folic Acid] results in decreased expression of ZFP410 mRNA (PMID 22206623)
- [1,2-Dimethylhydrazine co-treated with Folic Acid] results in decreased expression of ZFP422 mRNA (PMID 22206623)
- [Methionine deficiency co-treated with Choline deficiency co-treated with Folic Acid deficiency] results in increased methylation of ZFP423 gene (PMID 20938992)
- [1,2-Dimethylhydrazine co-treated with Folic Acid] results in decreased expression of ZFP426 mRNA (PMID 22206623)
- [Methionine deficiency co-treated with Choline deficiency co-treated with Folic Acid deficiency] results in increased methylation of ZFP438 gene (PMID 20938992)
- [Methionine deficiency co-treated with Choline deficiency co-treated with Folic Acid deficiency] results in decreased methylation of ZFP444 gene (PMID 20938992)
- [Methionine deficiency co-treated with Choline deficiency co-treated with Folic Acid deficiency] results in increased expression of ZFP449 mRNA (PMID 20938992)
- [1,2-Dimethylhydrazine co-treated with Folic Acid] results in decreased expression of ZFP46 mRNA (PMID 22206623)
- [Methionine deficiency co-treated with Choline deficiency co-treated with Folic Acid deficiency] results in increased expression of ZFP462 mRNA (PMID 20938992)
- Folic Acid inhibits the reaction [1,2-Dimethylhydrazine results in decreased expression of ZFP467 mRNA] (PMID 22206623)
- [1,2-Dimethylhydrazine co-treated with Folic Acid] results in decreased expression of ZFP503 mRNA (PMID 22206623)
- [Methionine deficiency co-treated with Choline deficiency co-treated with Folic Acid deficiency] results in decreased methylation of ZFP503 gene (PMID 20938992)
- [1,2-Dimethylhydrazine co-treated with Folic Acid] results in decreased expression of ZFP511 mRNA (PMID 22206623)
- [Methionine deficiency co-treated with Choline deficiency co-treated with Folic Acid deficiency] results in increased expression of ZFP52 mRNA (PMID 20938992)
- [1,2-Dimethylhydrazine co-treated with Folic Acid] results in decreased expression of ZFP521 mRNA (PMID 22206623)
- [1,2-Dimethylhydrazine co-treated with Folic Acid] results in decreased expression of ZFP524 mRNA (PMID 22206623)
- [Methionine deficiency co-treated with Choline deficiency co-treated with Folic Acid deficiency] results in increased methylation of ZFP524 gene (PMID 20938992)
- [Methionine deficiency co-treated with Choline deficiency co-treated with Folic Acid deficiency] results in increased methylation of ZFP553 gene (PMID 20938992)
- [1,2-Dimethylhydrazine co-treated with Folic Acid] results in decreased expression of ZFP574 mRNA (PMID 22206623)
- [Methionine deficiency co-treated with Choline deficiency co-treated with Folic Acid deficiency] results in increased methylation of ZFP574 gene (PMID 20938992)
- [1,2-Dimethylhydrazine co-treated with Folic Acid] results in decreased expression of ZFP593 mRNA (PMID 22206623)
- [Methionine deficiency co-treated with Choline deficiency co-treated with Folic Acid deficiency] results in increased expression of ZFP608 mRNA (PMID 20938992)
- [Methionine deficiency co-treated with Choline deficiency co-treated with Folic Acid deficiency] results in increased expression of ZFP61 mRNA (PMID 20938992)
- Folic Acid inhibits the reaction [1,2-Dimethylhydrazine results in increased expression of ZFP617 mRNA] (PMID 22206623)
- [Methionine deficiency co-treated with Choline deficiency co-treated with Folic Acid deficiency] results in decreased expression of ZFP617 mRNA (PMID 20938992)
- [Methionine deficiency co-treated with Choline deficiency co-treated with Folic Acid deficiency] results in decreased methylation of ZFP62 gene (PMID 20938992)
- [1,2-Dimethylhydrazine co-treated with Folic Acid] results in increased expression of ZFP622 mRNA (PMID 22206623)
- [Methionine deficiency co-treated with Choline deficiency co-treated with Folic Acid deficiency] results in increased methylation of ZFP622 gene (PMID 20938992)
- [1,2-Dimethylhydrazine co-treated with Folic Acid] results in increased expression of ZFP628 mRNA (PMID 22206623)
- [1,2-Dimethylhydrazine co-treated with Folic Acid] results in decreased expression of ZFP637 mRNA (PMID 22206623)
- [1,2-Dimethylhydrazine co-treated with Folic Acid] results in decreased expression of ZFP64 mRNA (PMID 22206623)
- [Methionine deficiency co-treated with Choline deficiency co-treated with Folic Acid deficiency] results in increased expression of ZFP641 mRNA (PMID 20938992)
- [Methionine deficiency co-treated with Choline deficiency co-treated with Folic Acid deficiency] results in increased methylation of ZFP644 gene (PMID 20938992)
- Folic Acid inhibits the reaction [1,2-Dimethylhydrazine results in decreased expression of ZFP655 mRNA] (PMID 22206623)
- [1,2-Dimethylhydrazine co-treated with Folic Acid] results in increased expression of ZFP658 mRNA (PMID 22206623)
- [Methionine deficiency co-treated with Choline deficiency co-treated with Folic Acid deficiency] results in increased methylation of ZFP664 gene (PMID 20938992)
- [Methionine deficiency co-treated with Choline deficiency co-treated with Folic Acid deficiency] results in decreased methylation of ZFP668 gene (PMID 20938992)
- [1,2-Dimethylhydrazine co-treated with Folic Acid] results in decreased expression of ZFP68 mRNA (PMID 22206623)
- [Methionine deficiency co-treated with Choline deficiency co-treated with Folic Acid deficiency] results in increased methylation of ZFP68 gene (PMID 20938992)
- [1,2-Dimethylhydrazine co-treated with Folic Acid] results in decreased expression of ZFP687 mRNA (PMID 22206623)
- [Methionine deficiency co-treated with Choline deficiency co-treated with Folic Acid deficiency] results in decreased methylation of ZFP687 gene (PMID 20938992)
- [1,2-Dimethylhydrazine co-treated with Folic Acid] results in decreased expression of ZFP688 mRNA (PMID 22206623)
- [Methionine deficiency co-treated with Choline deficiency co-treated with Folic Acid deficiency] results in decreased expression of ZFP689 mRNA (PMID 20938992)
- [1,2-Dimethylhydrazine co-treated with Folic Acid] results in decreased expression of ZFP691 mRNA (PMID 22206623)
- [Methionine deficiency co-treated with Choline deficiency co-treated with Folic Acid deficiency] results in decreased methylation of ZFP691 gene (PMID 20938992)
- Folic Acid inhibits the reaction [1,2-Dimethylhydrazine results in increased expression of ZFP692 mRNA] (PMID 22206623)
- [1,2-Dimethylhydrazine co-treated with Folic Acid] results in decreased expression of ZFP707 mRNA (PMID 22206623)
- [Methionine deficiency co-treated with Choline deficiency co-treated with Folic Acid deficiency] results in increased methylation of ZFP707 gene (PMID 20938992)
- Folic Acid inhibits the reaction [1,2-Dimethylhydrazine results in decreased expression of ZFP710 mRNA] (PMID 22206623)
- [Methionine deficiency co-treated with Choline deficiency co-treated with Folic Acid deficiency] results in decreased methylation of ZFP715 gene (PMID 20938992)
- [Methionine deficiency co-treated with Choline deficiency co-treated with Folic Acid deficiency] results in decreased expression of ZFP74 mRNA (PMID 20938992)
- [1,2-Dimethylhydrazine co-treated with Folic Acid] results in decreased expression of ZFP746 mRNA (PMID 22206623)
- [1,2-Dimethylhydrazine co-treated with Folic Acid] results in decreased expression of ZFP764 mRNA (PMID 22206623)
- [Methionine deficiency co-treated with Choline deficiency co-treated with Folic Acid deficiency] results in increased methylation of ZFP768 gene (PMID 20938992)
- [1,2-Dimethylhydrazine co-treated with Folic Acid] results in decreased expression of ZFP787 mRNA (PMID 22206623)
- [Methionine deficiency co-treated with Choline deficiency co-treated with Folic Acid deficiency] results in increased expression of ZFP82 mRNA (PMID 20938992)
- Folic Acid inhibits the reaction [1,2-Dimethylhydrazine results in increased expression of ZFP821 mRNA] (PMID 22206623)
- [Methionine deficiency co-treated with Choline deficiency co-treated with Folic Acid deficiency] results in increased methylation of ZFP827 gene (PMID 20938992)
- [1,2-Dimethylhydrazine co-treated with Folic Acid] results in increased expression of ZFP84 mRNA (PMID 22206623)
- [Methionine deficiency co-treated with Choline deficiency co-treated with Folic Acid deficiency] results in decreased expression of ZFP84 mRNA (PMID 20938992)
- [1,2-Dimethylhydrazine co-treated with Folic Acid] results in decreased expression of ZFP846 mRNA (PMID 22206623)
- [1,2-Dimethylhydrazine co-treated with Folic Acid] results in decreased expression of ZFP87 mRNA (PMID 22206623)
- [Methionine deficiency co-treated with Choline deficiency co-treated with Folic Acid deficiency] results in increased expression of ZFP9 mRNA (PMID 20938992)
- [Methionine deficiency co-treated with Choline deficiency co-treated with Folic Acid deficiency] results in decreased methylation of and results in increased expression of ZFP90 (PMID 20938992)
- [Methionine deficiency co-treated with Choline deficiency co-treated with Folic Acid deficiency] results in decreased methylation of ZFP90 gene (PMID 20938992)
- [Methionine deficiency co-treated with Choline deficiency co-treated with Folic Acid deficiency] results in increased expression of ZFP90 mRNA (PMID 20938992)
- [Methionine deficiency co-treated with Choline deficiency co-treated with Folic Acid deficiency] results in increased methylation of ZFP91 gene (PMID 20938992)
- [1,2-Dimethylhydrazine co-treated with Folic Acid] results in increased expression of ZFP946 mRNA (PMID 22206623)
- [1,2-Dimethylhydrazine co-treated with Folic Acid] results in decreased expression of ZFP960 mRNA (PMID 22206623)
- [1,2-Dimethylhydrazine co-treated with Folic Acid] results in decreased expression of ZFP975 mRNA (PMID 22206623)
- [1,2-Dimethylhydrazine co-treated with Folic Acid] results in increased expression of ZFP984 mRNA (PMID 22206623)
- [1,2-Dimethylhydrazine co-treated with Folic Acid] results in decreased expression of ZFTRAF1 mRNA (PMID 22206623)
- [Methionine deficiency co-treated with Choline deficiency co-treated with Folic Acid deficiency] results in decreased methylation of ZFYVE16 gene (PMID 20938992)
- [1,2-Dimethylhydrazine co-treated with Folic Acid] results in decreased expression of ZFYVE19 mRNA (PMID 22206623)
- [1,2-Dimethylhydrazine co-treated with Folic Acid] results in decreased expression of ZFYVE21 mRNA (PMID 22206623)
- [1,2-Dimethylhydrazine co-treated with Folic Acid] results in decreased expression of ZFYVE27 mRNA (PMID 22206623)
- [Methionine deficiency co-treated with Choline deficiency co-treated with Folic Acid deficiency] results in increased methylation of ZHX2 gene (PMID 20938992)
- [Methionine deficiency co-treated with Choline deficiency co-treated with Folic Acid deficiency] results in increased methylation of ZIC1 gene (PMID 20938992)
- [Methionine deficiency co-treated with Choline deficiency co-treated with Folic Acid deficiency] results in increased methylation of ZIC3 gene (PMID 20938992)
- [Methionine deficiency co-treated with Choline deficiency co-treated with Folic Acid deficiency] results in increased expression of ZIK1 mRNA (PMID 20938992)
- Folic Acid inhibits the reaction [1,2-Dimethylhydrazine results in decreased expression of ZKSCAN1 mRNA] (PMID 22206623)
- [1,2-Dimethylhydrazine co-treated with Folic Acid] results in decreased expression of ZKSCAN14 mRNA (PMID 22206623)
- [1,2-Dimethylhydrazine co-treated with Folic Acid] results in decreased expression of ZKSCAN17 mRNA (PMID 22206623)
- [1,2-Dimethylhydrazine co-treated with Folic Acid] results in increased expression of ZKSCAN5 mRNA (PMID 22206623)
- [1,2-Dimethylhydrazine co-treated with Folic Acid] results in decreased expression of ZMAT2 mRNA (PMID 22206623)
- [1,2-Dimethylhydrazine co-treated with Folic Acid] results in decreased expression of ZMAT3 mRNA (PMID 22206623)
- [Methionine deficiency co-treated with Choline deficiency co-treated with Folic Acid deficiency] results in decreased methylation of ZMIZ1 gene (PMID 20938992)
- [1,2-Dimethylhydrazine co-treated with Folic Acid] results in decreased expression of ZMPSTE24 mRNA (PMID 22206623)
- [1,2-Dimethylhydrazine co-treated with Folic Acid] results in decreased expression of ZMYM5 mRNA (PMID 22206623)
- [Methionine deficiency co-treated with Choline deficiency co-treated with Folic Acid deficiency] results in decreased methylation of ZMYM6 gene (PMID 20938992)
- [1,2-Dimethylhydrazine co-treated with Folic Acid] results in decreased expression of ZMYND11 mRNA (PMID 22206623)
- [1,2-Dimethylhydrazine co-treated with Folic Acid] results in decreased expression of ZMYND8 mRNA (PMID 22206623)
- [1,2-Dimethylhydrazine co-treated with Folic Acid] results in increased expression of ZNFX1 mRNA (PMID 22206623)
- [1,2-Dimethylhydrazine co-treated with Folic Acid] results in decreased expression of ZNHIT2 mRNA (PMID 22206623)
- [1,2-Dimethylhydrazine co-treated with Folic Acid] results in decreased expression of ZNRD2 mRNA (PMID 22206623)
- [Methionine deficiency co-treated with Choline deficiency co-treated with Folic Acid deficiency] results in decreased expression of ZNRF1 mRNA (PMID 20938992)
- [1,2-Dimethylhydrazine co-treated with Folic Acid] results in increased expression of ZNRF2 mRNA (PMID 22206623)
- [Methionine deficiency co-treated with Choline deficiency co-treated with Folic Acid deficiency] results in decreased methylation of ZPBP gene (PMID 20938992)
- [1,2-Dimethylhydrazine co-treated with Folic Acid] results in increased expression of ZPR1 mRNA (PMID 22206623)
- [1,2-Dimethylhydrazine co-treated with Folic Acid] results in decreased expression of ZRSR2-PS1 mRNA (PMID 22206623)
- [1,2-Dimethylhydrazine co-treated with Folic Acid] results in increased expression of ZSCAN12 mRNA (PMID 22206623)
- [Methionine deficiency co-treated with Choline deficiency co-treated with Folic Acid deficiency] results in decreased methylation of ZSCAN12 gene (PMID 20938992)
- [Methionine deficiency co-treated with Choline deficiency co-treated with Folic Acid deficiency] results in decreased methylation of ZSWIM4 gene (PMID 20938992)
- [Methionine deficiency co-treated with Choline deficiency co-treated with Folic Acid deficiency] results in decreased expression of ZSWIM5 mRNA (PMID 20938992)
- [1,2-Dimethylhydrazine co-treated with Folic Acid] results in decreased expression of ZW10 mRNA (PMID 22206623)
- [1,2-Dimethylhydrazine co-treated with Folic Acid] results in decreased expression of ZWINT mRNA (PMID 22206623)
- [1,2-Dimethylhydrazine co-treated with Folic Acid] results in decreased expression of ZXDB mRNA (PMID 22206623)
- [1,2-Dimethylhydrazine co-treated with Folic Acid] results in decreased expression of ZYX mRNA (PMID 22206623)
- [1,2-Dimethylhydrazine co-treated with Folic Acid] results in decreased expression of ZZEF1 mRNA (PMID 22206623)

Effects on cell and tissue processes:
- Folic Acid deficiency affects activation of cysteine-type endopeptidase activity, in Kidney Glomerulus, Podocytes (PMID 22647887)
- PYCARD protein affects the reaction [Folic Acid deficiency affects activation of cysteine-type endopeptidase activity], in Kidney Glomerulus, Podocytes (PMID 22647887)
- Folic Acid deficiency inhibits the reaction [INS protein results in increased activation of protein kinase B activity], in Liver (PMID 30153273)
- Folic Acid deficiency results in decreased activation of protein kinase B activity, in Liver (PMID 30153273)
- Folic Acid inhibits the reaction [[APP protein mutant form co-treated with PSEN1 protein mutant form co-treated with MAPT protein mutant form] results in decreased activation of protein kinase B activity], in Heart Ventricles, Myocytes, Cardiac (PMID 29068127)
- Folic Acid inhibits the reaction [Dietary Fats results in increased adipose tissue development], in Epididymis (PMID 29986310)
- Folic Acid inhibits the reaction [[[APP protein mutant form co-treated with PSEN1 protein mutant form co-treated with MAPT protein mutant form] results in increased negative regulation of peptidyl-threonine phosphorylation] which results in decreased AMP-activated protein kinase activity], in Heart Ventricles, Myocytes, Cardiac (PMID 29068127)
- [Folic Acid results in increased positive regulation of peptidyl-threonine phosphorylation] which results in increased AMP-activated protein kinase activity, in Heart Ventricles, Myocytes, Cardiac (PMID 29068127)
- Folic Acid inhibits the reaction [[Dietary Fats affects AMP metabolic process] which results in decreased abundance of Adenosine Monophosphate], in Liver (PMID 26400185)
- [Choline deficiency co-treated with Folic Acid deficiency] results in increased apoptotic process, in Liver (PMID 23439872)
- EGFR protein affects the reaction [Folic Acid results in increased apoptotic process], in Kidney Tubules (PMID 23255615)
- Folic Acid deficiency results in increased apoptotic process, in Organ of Corti (PMID 25384423)
- Folic Acid deficiency results in increased apoptotic process, in Stria Vascularis (PMID 25384423)
- Folic Acid deficiency results in increased apoptotic process, in Embryo, Mammalian, Skull (PMID 20534379)
- Folic Acid inhibits the reaction [Doxorubicin results in increased apoptotic process], in Myocytes, Cardiac (PMID 28608983)
- Folic Acid inhibits the reaction [sodium arsenite results in increased apoptotic process], in Cerebellum (PMID 39720976)
- Folic Acid results in increased apoptotic process, in Kidney Tubules (PMID 23255615)
- Gefitinib promotes the reaction [Folic Acid results in increased apoptotic process], in Kidney Tubules (PMID 23255615)
- Folic Acid affects behavioral fear response (PMID 25006883)
- Folic Acid inhibits the reaction [sodium arsenite results in decreased catalase activity], in Cerebellum (PMID 39720976)
- Folic Acid inhibits the reaction [[sodium arsenite results in decreased catalase activity] which results in decreased activity of CAT protein], in Cerebellum (PMID 39720976)
- Folic Acid inhibits the reaction [[sodium arsenite results in increased abundance of Arsenic] which results in increased cell death], in Cerebellum (PMID 39720976)
- EGFR protein affects the reaction [Folic Acid results in increased cell population proliferation], in Kidney Tubules (PMID 23255615)
- Folic Acid results in increased cell population proliferation, in Kidney Tubules (PMID 23255615)
- Folic Acid results in increased cell population proliferation, in Hippocampus (PMID 30920123)
- Gefitinib inhibits the reaction [Folic Acid results in increased cell population proliferation], in Kidney Tubules (PMID 23255615)
- Folic Acid deficiency results in decreased cellular metabolic process, in Myoblasts, Cell Line (PMID 28471487)
- Folic Acid results in increased cellular metabolic process, in Skull, Osteoblasts, Cell Line (PMID 32324263)
- Folic Acid inhibits the reaction [Doxorubicin results in decreased cellular respiration], in Heart Ventricles, Mitochondria (PMID 28608983)
- Folic Acid deficiency results in increased cellular senescence, in Myoblasts, Cell Line (PMID 28471487)
- Folic Acid inhibits the reaction [Folic Acid deficiency results in increased cellular senescence], in Myoblasts, Cell Line (PMID 28471487)
- Folic Acid deficiency results in decreased cholesterol homeostasis, in Serum (PMID 30153273)
- [Folic Acid deficiency results in decreased cholesterol homeostasis] which results in increased abundance of Cholesterol, VLDL, in Serum (PMID 30153273)
- Folic Acid inhibits the reaction [[Dietary Fats affects cholesterol metabolic process] which results in increased abundance of Cholesterol], in Liver (PMID 26400185)
- Decitabine inhibits the reaction [Folic Acid results in increased collagen fibril organization], in Kidney (PMID 39617304)
- Folic Acid inhibits the reaction [AGT protein results in increased collagen fibril organization], in Kidney Cortex (PMID 24386282)
